Formin-binding protein 1 (gene FNBP1, UniProt Q96RU3, HMDBP08396, locus 9q34); also called Formin-binding protein 17, hFBP17

Organism: Homo sapiens
Location: Cell membrane; Cytoplasm; Cytoplasm; Cytoplasm; Peripheral membrane protein; Lysosome; Cytoplasmic vesicle; Cytoplasmic side; cytoskeleton; cell cortex
General function: Involved in identical protein binding
Specific function: May act as a link between RND2 signaling and regulation of the actin cytoskeleton. Required to coordinate membrane tubulation with reorganization of the actin cytoskeleton during endocytosis. Binds to lipids such as phosphatidylinositol 4,5-bisphosphate and phosphatidylserine and promotes membrane invagination and the formation of tubules. Also enhances actin polymerization via the recruitment of WASL/N-WASP, which in turn activates the Arp2/3 complex. Actin polymerization may promote the fission of membrane tubules to form endocytic vesicles. May be required for the lysosomal retention of FASLG/FASL
Domains: SH3_1 (PF00018), FCH (PF00611)

Associated metabolites
Guanosine triphosphate; PS(16:0/16:0); PS(18:0/18:1(9Z)); PS(18:0/20:0); PS(18:0/20:4(8Z,11Z,14Z,17Z)); PS(18:0/22:5(7Z,10Z,13Z,16Z,19Z)); PS(18:0/22:6(4Z,7Z,10Z,13Z,16Z,19Z)); PS(14:0/14:0); PS(14:0/14:1(9Z)); PS(14:0/16:0); PS(14:0/16:1(9Z)); PS(14:0/18:0); PS(14:0/18:1(9Z)); PS(14:0/18:2(9Z,12Z)); PS(14:0/18:3(9Z,12Z,15Z)); PS(14:0/20:3(8Z,11Z,14Z)); PS(14:0/20:4(5Z,8Z,11Z,14Z)); PS(14:0/22:6(4Z,7Z,10Z,13Z,16Z,19Z)); PS(14:1(9Z)/14:0); PS(14:1(9Z)/14:1(9Z)); PS(14:1(9Z)/16:0); PS(14:1(9Z)/16:1(9Z)); PS(14:1(9Z)/18:0); PS(14:1(9Z)/18:1(9Z)); PS(14:1(9Z)/18:2(9Z,12Z)); PS(14:1(9Z)/18:3(9Z,12Z,15Z)); PS(14:1(9Z)/20:3(8Z,11Z,14Z)); PS(14:1(9Z)/20:4(5Z,8Z,11Z,14Z)); PS(14:1(9Z)/22:6(4Z,7Z,10Z,13Z,16Z,19Z)); PS(16:0/14:0); PS(16:0/14:1(9Z)); PS(16:0/16:1(9Z)); PS(16:0/18:0); PS(16:0/18:1(9Z)); PS(16:0/18:2(9Z,12Z)); PS(16:0/18:3(9Z,12Z,15Z)); PS(16:0/20:3(8Z,11Z,14Z)); PS(16:0/20:4(5Z,8Z,11Z,14Z)); PS(16:0/22:6(4Z,7Z,10Z,13Z,16Z,19Z)); PS(16:1(9Z)/14:0); PS(16:1(9Z)/14:1(9Z)); PS(16:1(9Z)/16:0); PS(16:1(9Z)/16:1(9Z)); PS(16:1(9Z)/18:0); PS(16:1(9Z)/18:1(9Z)); PS(16:1(9Z)/18:2(9Z,12Z)); PS(16:1(9Z)/18:3(9Z,12Z,15Z)); PS(16:1(9Z)/20:3(8Z,11Z,14Z)); PS(16:1(9Z)/20:4(5Z,8Z,11Z,14Z)); PS(16:1(9Z)/22:6(4Z,7Z,10Z,13Z,16Z,19Z)); PS(18:0/14:0); PS(18:0/14:1(9Z)); PS(18:0/16:0); PS(18:0/16:1(9Z)); PS(18:0/18:0); PS(18:0/18:2(9Z,12Z)); PS(18:0/18:3(9Z,12Z,15Z)); PS(18:0/20:3(8Z,11Z,14Z)); PS(18:0/20:4(5Z,8Z,11Z,14Z)); PS(18:1(9Z)/14:0); PS(18:1(9Z)/14:1(9Z)); PS(18:1(9Z)/16:0); PS(18:1(9Z)/16:1(9Z)); PS(18:1(9Z)/18:0); PS(18:1(9Z)/18:1(9Z)); PS(18:1(9Z)/18:2(9Z,12Z)); PS(18:1(9Z)/18:3(9Z,12Z,15Z)); PS(18:1(9Z)/20:3(8Z,11Z,14Z)); PS(18:1(9Z)/20:4(5Z,8Z,11Z,14Z)); PS(18:1(9Z)/22:6(4Z,7Z,10Z,13Z,16Z,19Z)); PS(18:2(9Z,12Z)/14:0); PS(18:2(9Z,12Z)/14:1(9Z)); PS(18:2(9Z,12Z)/16:0); PS(18:2(9Z,12Z)/16:1(9Z)); PS(18:2(9Z,12Z)/18:0); PS(18:2(9Z,12Z)/18:1(9Z)); PS(18:2(9Z,12Z)/18:2(9Z,12Z)); PS(18:2(9Z,12Z)/18:3(9Z,12Z,15Z)); PS(18:2(9Z,12Z)/20:3(8Z,11Z,14Z)); PS(18:2(9Z,12Z)/20:4(5Z,8Z,11Z,14Z)); PS(18:2(9Z,12Z)/22:6(4Z,7Z,10Z,13Z,16Z,19Z)); PS(18:3(9Z,12Z,15Z)/14:0); PS(18:3(9Z,12Z,15Z)/14:1(9Z)); PS(18:3(9Z,12Z,15Z)/16:0); PS(18:3(9Z,12Z,15Z)/16:1(9Z)); PS(18:3(9Z,12Z,15Z)/18:0); PS(18:3(9Z,12Z,15Z)/18:1(9Z)); PS(18:3(9Z,12Z,15Z)/18:2(9Z,12Z)); PS(18:3(9Z,12Z,15Z)/18:3(9Z,12Z,15Z)); PS(18:3(9Z,12Z,15Z)/20:3(8Z,11Z,14Z)); PS(18:3(9Z,12Z,15Z)/20:4(5Z,8Z,11Z,14Z)); PS(18:3(9Z,12Z,15Z)/22:6(4Z,7Z,10Z,13Z,16Z,19Z)); PS(20:3(8Z,11Z,14Z)/14:0); PS(20:3(8Z,11Z,14Z)/14:1(9Z)); PS(20:3(8Z,11Z,14Z)/16:0); PS(20:3(8Z,11Z,14Z)/16:1(9Z)); PS(20:3(8Z,11Z,14Z)/18:0); PS(20:3(8Z,11Z,14Z)/18:1(9Z)); PS(20:3(8Z,11Z,14Z)/18:2(9Z,12Z)); PS(20:3(8Z,11Z,14Z)/18:3(9Z,12Z,15Z)); PS(20:3(8Z,11Z,14Z)/20:3(8Z,11Z,14Z)); PS(20:3(8Z,11Z,14Z)/20:4(5Z,8Z,11Z,14Z)); PS(20:3(8Z,11Z,14Z)/22:6(4Z,7Z,10Z,13Z,16Z,19Z)); PS(20:4(5Z,8Z,11Z,14Z)/14:0); PS(20:4(5Z,8Z,11Z,14Z)/14:1(9Z)); PS(20:4(5Z,8Z,11Z,14Z)/16:0); PS(20:4(5Z,8Z,11Z,14Z)/16:1(9Z)); PS(20:4(5Z,8Z,11Z,14Z)/18:0); PS(20:4(5Z,8Z,11Z,14Z)/18:1(9Z)); PS(20:4(5Z,8Z,11Z,14Z)/18:2(9Z,12Z)); PS(20:4(5Z,8Z,11Z,14Z)/18:3(9Z,12Z,15Z)); PS(20:4(5Z,8Z,11Z,14Z)/20:3(8Z,11Z,14Z)); PS(20:4(5Z,8Z,11Z,14Z)/20:4(5Z,8Z,11Z,14Z)); PS(20:4(5Z,8Z,11Z,14Z)/22:6(4Z,7Z,10Z,13Z,16Z,19Z)); PS(22:6(4Z,7Z,10Z,13Z,16Z,19Z)/14:0); PS(22:6(4Z,7Z,10Z,13Z,16Z,19Z)/14:1(9Z)); PS(22:6(4Z,7Z,10Z,13Z,16Z,19Z)/16:0); PS(22:6(4Z,7Z,10Z,13Z,16Z,19Z)/16:1(9Z)); PS(22:6(4Z,7Z,10Z,13Z,16Z,19Z)/18:0); PS(22:6(4Z,7Z,10Z,13Z,16Z,19Z)/18:1(9Z)); PS(22:6(4Z,7Z,10Z,13Z,16Z,19Z)/18:2(9Z,12Z)); PS(22:6(4Z,7Z,10Z,13Z,16Z,19Z)/18:3(9Z,12Z,15Z)); PS(22:6(4Z,7Z,10Z,13Z,16Z,19Z)/20:3(8Z,11Z,14Z)); PS(22:6(4Z,7Z,10Z,13Z,16Z,19Z)/20:4(5Z,8Z,11Z,14Z)); PS(22:6(4Z,7Z,10Z,13Z,16Z,19Z)/22:6(4Z,7Z,10Z,13Z,16Z,19Z))

References
PMID 14702039, PMID 15489334, PMID 15592455, PMID 19608861, PMID 18669648, PMID 19690332, PMID 15302935, PMID 19413330, PMID 15164053, PMID 16964243, PMID 17287340, PMID 9628581, PMID 15144186, PMID 19367720, PMID 15047863, PMID 11431473, PMID 16326391, PMID 16318909, PMID 16630611, PMID 16418535, PMID 11438682, PMID 12023017, PMID 14596906, PMID 15252009